# MED1 (mediator complex subunit 1)

Organism: Homo sapiens
Source: PhosphoSitePlus regulatory sites

Modified sites with a known effect (2):
- T1032 phosphorylation: SSSNRPFtPPTSTGG | function: activity, induced; molecular association, regulation; protein stabilization; receptor recycling, induced; intracellular localization | process: carcinogenesis, induced; cell growth, induced; transcription, induced | protein binding: MED31 (induced) | other binding: DNA (induced) | PMID 16314496; 23850489; 35394046
- T1457 phosphorylation: HSKSPAYtPQNLDSE | function: activity, induced; molecular association, regulation; protein stabilization; intracellular localization; phosphorylation | process: carcinogenesis, induced; cell growth, induced; apoptosis, inhibited; transcription, induced; signaling pathway regulation | protein binding: FOXA1 (induced); AR (induced) | note: increased UBE2C protein expression; induces phosphorylation of itself at T1032 and of AR, regulates AR signaling | PMID 16314496; 23850489; 25481872; 31466944

Protein type: Nuclear receptor co-regulator; Transcription, coactivator/corepressor
UniProt: Q15648
